MNXR119230: reaction in the MetaNetX namespace

Reaction: 7-deoxyloganetate (MNXM10416) + an oxidized flavin (MNXM729100) + H2O (WATER) = a reduced flavin (MNXM728238) + O2 (MNXM735438) + 7-deoxyloganetic aldehyde (MNXM738963)
Not balanced or not checked.

The same reaction in each source database:
- MetaCyc RXN-15237: iridotrial + dioxygen + a reduced [NADPH-hemoprotein reductase] => 7-deoxyloganetate + H2O + an oxidized [NADPH-hemoprotein reductase] + H+
